Pathway figure: Paracrine mechanisms in adult stem cell signaling and therapy
Paper: Paracrine mechanisms in adult stem cell signaling and therapy. Massimiliano Gnecchi, et al. Circ Res. ;103(11):1204-1219. PMC2667788, F3
Possible Homo sapiens genes, matched automatically to the figure's text: IL11, HGF, IGF1, EPO, WNT3A, SFRP2, RAMP2, RAMP3, STAT3, ILK, BAD, BAX, CTNNB1
Possible Mus musculus genes, matched automatically to the figure's text: Il11, Hgf, Epo, Wnt3a, Sfrp2, am, Ramp2, Ramp3, ras, Stat3, Ilk, Bad, Bax, Ctnnb1

Caption: It has been shown that ASCs mediate cardioprotection by producing and releasing soluble mediators with known cytoprotective properties. Most of these factors act through the activation of the pro-survival PI-3 kinase/Akt pathway. Factors like FGF-2 and EPO can activate the protein kinase C pathway, which has been shown to mediate cardioprotection. Interleukin 11 (IL11) also activates survival signalling cascades in PI3K/Akt and ERK1/2-STAT3 dependent fashion. The mechanisms of action through which Sfrp2 and TB4 lead to cardioprotection are partially undetermined and need to be further clarified. Finally, other factors and pathways are certainly involved but are still unidentified. Abbreviations: IL11, interleukin 11; HGF, hepatocyte growth factor; IGF-1, insulin growth factor 1; VEGF, vascular endothelial growth factor; EPO, erythropoietin; FGF-2, fibroblast growth factor-2; TB4, thymosin beta 4; GF, growth factor; C, cytochrome c; GLUT, glucose transporter; VDAC, voltage-dependent anion channel.
